Cinoxacin
Homo sapiens, Comparative Toxicogenomics Database, MeSH D002937

Cinoxacin affects the expression of mRNA:
- HLA-DPA1 (PMID 25811541)
